Relations between molecules in a Homo sapiens pathway from PathBank.
Pathway Commons derived these pairs by rule from the database's reactions. Any PMIDs belong to those reactions, and may not test the pair.

Each of ATP, L-methionine is consumed under control of MARS1.
ATP is used to produce adenosine 5'-monophosphate, diphosphate(4-).
L-methionine is used to produce adenosine 5'-monophosphate [PMID 911815, 1874447, 1998498, 2176490, 2785919, 3170595 and 23 more]; diphosphate(4-).
MARS1 controls production of adenosine 5'-monophosphate, diphosphate(4-).
ATP reacts with L-methionine.
Found in complexes with one another: FAU, RACK1, RPL10, RPL10A, RPL11, RPL12, RPL13, RPL13A, RPL14, RPL15, RPL17, RPL18, RPL18A, RPL19, RPL21, RPL22, RPL23, RPL23A, RPL24, RPL26, RPL27, RPL27A, RPL28, RPL29, RPL3, RPL30, RPL31, RPL32, RPL34, RPL35, RPL35A, RPL36, RPL36A, RPL37, RPL37A, RPL38, RPL39, RPL4, RPL41, RPL5, RPL6, RPL7, RPL7A, RPL8, RPL9, RPLP0, RPLP1, RPLP2, RPS10, RPS11, RPS12, RPS13, RPS14, RPS15, RPS15A, RPS16, RPS17, RPS18, RPS19, RPS2, RPS20, RPS21, RPS23, RPS24, RPS25, RPS26, RPS27, RPS28, RPS29, RPS3, RPS3A, RPS4X, RPS5, RPS6, RPS7, RPS8, RPS9, RPSA, UBA52 [PMID 11960984, 12777385, 14681386, 14681455, 14743216, 15883184 and 7 more].
Found in complexes with one another: FAU, RACK1, RPL10, RPL10A, RPL11, RPL12, RPL13, RPL13A, RPL14, RPL15, RPL17, RPL18, RPL18A, RPL19, RPL21, RPL22, RPL23, RPL23A, RPL24, RPL26, RPL27, RPL27A, RPL28, RPL29, RPL3, RPL30, RPL31, RPL32, RPL34, RPL35, RPL35A, RPL36, RPL36A, RPL37, RPL37A, RPL38, RPL39, RPL4, RPL41, RPL5, RPL6, RPL7, RPL7A, RPL8, RPL9P7, RPLP0, RPLP1, RPLP2, RPS10, RPS11, RPS12, RPS13, RPS14, RPS15, RPS15A, RPS16, RPS17, RPS18, RPS19, RPS2, RPS20, RPS21, RPS23, RPS24, RPS25, RPS26, RPS27, RPS28, RPS29, RPS3, RPS3A, RPS4X, RPS5, RPS6, RPS7, RPS8, RPS9, RPSA, UBA52 [PMID 12777385, 14681386, 14681455, 25901680, 26684695, 30075139 and 2 more].
Found in complexes with one another: FAU, RACK1, RPL10, RPL10A, RPL11, RPL12, RPL13, RPL13A, RPL14, RPL15, RPL17, RPL18, RPL18A, RPL19, RPL21, RPL22, RPL23, RPL23A, RPL24, RPL26, RPL27, RPL27A, RPL28, RPL29, RPL3, RPL30, RPL31, RPL32, RPL34, RPL35, RPL35A, RPL36, RPL36A, RPL37, RPL37A, RPL38, RPL39, RPL4, RPL41, RPL5, RPL6, RPL7, RPL7A, RPL8, RPL9P8, RPLP0, RPLP1, RPLP2, RPS10, RPS11, RPS12, RPS13, RPS14, RPS15, RPS15A, RPS16, RPS17, RPS18, RPS19, RPS2, RPS20, RPS21, RPS23, RPS24, RPS25, RPS26, RPS27, RPS28, RPS29, RPS3, RPS3A, RPS4X, RPS5, RPS6, RPS7, RPS8, RPS9, RPSA, UBA52 [PMID 12777385, 14681386, 14681455, 25901680, 26684695, 30075139 and 2 more].

Genes (82): FAU, MARS1, RACK1, RPL10, RPL10A, RPL11, RPL12, RPL13, RPL13A, RPL14, RPL15, RPL17, RPL18, RPL18A, RPL19, RPL21, RPL22, RPL23, RPL23A, RPL24, RPL26, RPL27, RPL27A, RPL28, RPL29, RPL3, RPL30, RPL31, RPL32, RPL34, RPL35, RPL35A, RPL36, RPL36A, RPL37, RPL37A, RPL38, RPL39, RPL4, RPL41, RPL5, RPL6, RPL7, RPL7A, RPL8, RPL9, RPL9P7, RPL9P8, RPLP0, RPLP1, RPLP2, RPS10, RPS11, RPS12, RPS13, RPS14, RPS15, RPS15A, RPS16, RPS17, RPS18, RPS19, RPS2, RPS20, RPS21, RPS23, RPS24, RPS25, RPS26, RPS27, RPS28, RPS29, RPS3, RPS3A, RPS4X, RPS5, RPS6, RPS7, RPS8, RPS9, RPSA, UBA52
Small molecules (4): ATP; L-methionine; adenosine 5'-monophosphate; diphosphate(4-)

Pathway: Protein Synthesis: Methionine